fusoxypenes biosynthetic gene cluster (FunBGCs FBGC00424)

Organism: Fusarium oxysporum 14005
Core enzymes: chimeric TS

Genes, in cluster order
- FoFS (UPT51558.1): terpene synthase FoFS

References: PMID 34085529, doi:10.1021/acs.orglett.1c01361